Transport systems of one family in the Transporter Classification Database ().

Protein: DBA54906.1

Protein: MBO8452424.1

Protein: MEG1936412.1

Protein: MEG2228486.1

Protein: MDR1756120.1

Together, these records describe Family 1.M.29 (TC 1.M.29).